Sco1, Cp, Stk11, Prkaa1, Ppara mouse PMID:36261001
Organism: Mus musculus
Type: Gene Ontology causal activity model

Activities:
1. activity of Cp [PMID 36261001]
   is causally upstream of or within step 2 (lipid catabolic process) [PMID 36261001]
2. lipid catabolic process
   occurs in: liver [PMID 36261001]
3. activity of Cp [PMID 36261001]
   is causally upstream of or within step 4 (protein-containing complex assembly) [PMID 36261001]
4. protein-containing complex assembly
   occurs in: liver [PMID 36261001]
5. activity of Cp [PMID 36261001]
   is causally upstream of or within step 6 (intracellular copper ion homeostasis) [PMID 36261001]
6. intracellular copper ion homeostasis
   occurs in: liver [PMID 36261001]
7. activity of Cp [PMID 36261001]
   is causally upstream of or within liver development [PMID 36261001]
8. activity of Cp [PMID 36261001]
   is causally upstream of or within regulation of protein binding [PMID 36261001]
9. activity of Cp [PMID 36261001]
   is causally upstream of or within mitochondrion organization [PMID 36261001]
10. activity of Cp [PMID 36261001]
   is causally upstream of or within fatty acid oxidation [PMID 36261001]
11. activity of Cp [PMID 36261001]
   is causally upstream of or within CAMKK-AMPK signaling cascade [PMID 36261001]
12. activity of Cp [PMID 36261001]
   is causally upstream of or within intracellular copper ion homeostasis [PMID 36261001]
13. activity of Cp [PMID 36261001]
   is causally upstream of or within response to insulin [PMID 36261001]
14. activity of Cp [PMID 36261001]
   is causally upstream of or within step 15 (inflammatory response) [PMID 36261001]
15. inflammatory response
   occurs in: liver [PMID 36261001]
16. activity of Cp [PMID 36261001]
   is causally upstream of or within glucose homeostasis [PMID 36261001]
17. activity of Cp [PMID 36261001]
   is causally upstream of or within gene expression [PMID 36261001]
18. activity of Ppara [PMID 36261001]
   is causally upstream of or within step 19 (lipid metabolic process) [PMID 36261001]
19. lipid metabolic process
   occurs in: hepatocyte [PMID 36261001]
20. activity of Sco1 [PMID 36261001]
   is causally upstream of or within positive regulation of CAMKK-AMPK signaling cascade [PMID 36261001]
21. activity of Sco1 [PMID 36261001]
   is causally upstream of or within lipid catabolic process [PMID 36261001]
22. protein binding, enabled by Sco1 [PMID 36261001]
23. protein binding, enabled by Stk11 [PMID 36261001]
24. protein binding, enabled by Prkaa1 [PMID 36261001]
Other statements:
- Sco1
- protein binding

Gene products: Cp, Ppara, Prkaa1, Sco1, Stk11